Ortholog: MFS transporter, SIT family, siderochrome iron transporter C
KEGG ortholog K29224
Symbol: MIRC, STR
